dibutyl fumarate
Mus musculus, Comparative Toxicogenomics Database, MeSH C000611872

Dibutyl fumarate results in increased expression of protein:
- Star (PMID 34768887)
